NLRP12: innate immunity interactions
Curated in InnateDB. Organism: Homo sapiens.

MAP3K14 physically interacts with NLRP12 (physical interaction). anti tag coimmunoprecipitation, kidney cell line, PMID 17237370; coimmunoprecipitation, monocyte, peripheral blood, PMID 17237370; anti tag coimmunoprecipitation, kidney cell line, PMID 17947705
NLRP12 interacts with PRDM1 (transcriptional regulation; PRDM1 dna, NLRP12 dna). affinity chromatography technology, monocyte, histiocytic lymphoma cell, PMID 19234190; chromatin immunoprecipitation assays, monocyte, histiocytic lymphoma cell, PMID 19234190
NLRP12 physically interacts with FAF1 (physical interaction). two hybrid, PMID 17046979
NLRP12 physically interacts with HSPA1B (physical interaction). anti tag coimmunoprecipitation, kidney cell line, PMID 17947705
NLRP12 physically interacts with HSPA8 (physical interaction). anti tag coimmunoprecipitation, monocyte, peripheral blood, PMID 17947705
NLRP12 physically interacts with IRAK1 (physical interaction). anti tag coimmunoprecipitation, monocyte, peripheral blood, PMID 16203735
SUGT1 physically interacts with NLRP12 (physical interaction). anti tag coimmunoprecipitation, kidney cell line, PMID 17435760